ZFR2 (Homo sapiens): relations recorded in Comparative Toxicogenomics Database
This database curates links between chemicals and genes. Its gene-to-gene pairs are inferred by rule, often only because both genes are linked to the same chemical, so the cited papers may not show a direct effect.

ZFR2 has its expression controlled by NOG [PMID 27188386].
ZFR2 is affected by 4,4'-sulfonyldiphenol [PMID 31601247]; Aflatoxin B2 alpha [PMID 30157460]; Arsenic [PMID 25304211]; aflatoxin B1 [PMID 30157460]; all-trans-retinoic acid [PMID 21934132]; aristolochic acid A [PMID 33212167]; benzo[a]pyrene [PMID 27901495, 30157460]; bisphenol A [PMID 31601247]; carbamazepine [PMID 25979313]; dorsomorphin [PMID 27188386]; fulvestrant [PMID 31601247]; p-chloromercuribenzoic acid [PMID 26272509, 27188386]; phenylmercury acetate [PMID 26272509, 27188386]; rotenone [PMID 29955902]; valproic acid [PMID 28001369, 29154799].